RRAGD: innate immunity interactions
Curated in InnateDB. Organism: Homo sapiens.

RRAGD interacts with RPTOR (physical association). anti tag coimmunoprecipitation, kidney cell line, PMID 18497260; affinity chromatography technology, PMID 18497260; affinity chromatography technology, PMID 22424946; affinity chromatography technology, PMID 24337580
RRAGD interacts with RRAGB (physical association). anti tag coimmunoprecipitation, kidney cell line, PMID 18497260; affinity chromatography technology, PMID 11073942; affinity chromatography technology, PMID 18497260; affinity chromatography technology, PMID 22424946; affinity chromatography technology, PMID 24337580